Methyl-accepting chemotaxis protein IV (tap, b1885, UniProt P07018)

Organism: Escherichia coli K-12 MG1655
General function: chemotaxis
Specific function: Mediates taxis toward dipeptides via an interaction with the periplasmic dipeptide-binding protein.Chemotactic-signal transducers respond to changes in the concentration of attractants and repellents in the environment, transduce a signal from the outside to the inside of the cell, and facilitate sensory adaptation through the variation of the level of methylation. Attractants increase the level of methylation while repellents decrease the level of methylation, the methyl groups are added by the methyltransferase CheR and removed by the methylesterase CheB.

Gene Ontology
Function: chemotaxis; integral component of membrane; plasma membrane; signal transducer activity; transmembrane signaling receptor activity